INTS5 (Homo sapiens): relations recorded in Comparative Toxicogenomics Database

INTS5 is affected by (+)-catechin [PMID 24763279]; 2,3,7,8-tetrachlorodibenzodioxine [PMID 21570461, 22574217]; FR900359 [PMID 37730182]; Lactic Acid [PMID 30851411]; N(alpha)-methyl-L-tryptophan [PMID 31054353]; Vincristine [PMID 23649840]; benzo[a]pyrene [PMID 30157460]; cadmium atom [PMID 24376830]; copper(II) sulfate [PMID 19549813]; cyclosporin A [PMID 25562108]; doxorubicin [PMID 29803840]; ethyl methanesulfonate [PMID 23649840]; iron dichloride [PMID 35984750]; leflunomide [PMID 28988120]; methyl methanesulfonate [PMID 23649840].